MAP3K7
Type: protein
Organism: Homo sapiens
Identifier: O43318
Protein name: Mitogen-activated protein kinase kinase kinase 7

Curated causal relations that act on it:
- BMPR1A (Bone morphogenetic protein receptor type-1A) up-regulates the activity of MAP3K7 (indirect).
  Evidence (PMID 8533096; Mus musculus): We also examined whether TAK1 was activated by bone morphogenetic protein (BMP). BMP-4 also stimulated TAK1 activity in a time- and dose-dependent manner
- MAP4K1 (Mitogen-activated protein kinase kinase kinase kinase 1) up-regulates MAP3K7 (indirect).
  Evidence (PMID 10224067; Homo sapiens): These studies establish that hpk1 acts as an upstream activator for the tak1-sek-jnk1 module in relaying the tgf-_ signal into the nuclei in 293t cells.
- IL1RL1 (Interleukin-1 receptor-like 1) up-regulates the activity of MAP3K7 by binding.
  Evidence (PMID 35238669; Homo sapiens): The activated heterodimer complex recruits downstream signaling components, including myeloid differentiation primary response protein 88 (MyD88), IL-1 receptor (IL-1R)–associated kinase, tumor necrosis factor (TNF) receptor–associated factor 6 (TRAF6), and transforming growth factor (TGF)-β–activated kinase 1 (TAK1) complex, resulting in TAK1 activation. TAK1 subsequently activates downstream kinases inhibitor of nuclear factor kappa-B kinase subunit alpha (IKKα) and IKKβ, which phosphorylate nuclear factor kappa-light-chain-enhancer of activated B cells (NF-κB) inhibitor (IκB) proteins. These events ultimately lead to activation of the transcription factor NF-κB and induction of downstream effector genes
- MAP4K4 (Mitogen-activated protein kinase kinase kinase kinase 4) up-regulates MAP3K7 by binding.
  Evidence (PMID 10807933; Homo sapiens): The existence of an at least trimolecular complex consisting of nik, tak1, and ikk2, although the precise sequence of activation as well as the possible location of the kinases within the signalosome remains to be elucidated.
- RIPK1 (Receptor-interacting serine/threonine-protein kinase 1) up-regulates the activity of MAP3K7 by binding.
  Evidence (PMID 21133840; Homo sapiens): RIP-1 recruitment of MEKK-3 and transforming growth factor-beta (TGFbeta)-activated kinase (TAK1) subsequently activates the IKK (inhibitor of κB kinase) complex
- TAB1 (TGF-beta-activated kinase 1 and MAP3K7-binding protein 1) up-regulates the activity of MAP3K7 by binding.
  Evidence (PMID 17299140; Homo sapiens): The yeast two-hybrid system has now revealed two human proteins, termed tab1 and tab2 (for tak1 binding protein), that interact with tak1. Overproduction of tab1 enhanced activity of the plasminogen activator inhibitor 1 gene promoter, which is regulated by tgf-beta, and increased the kinase activity of tak1. Tab1 activates the kinase activity of tak1 by directly binding to its catalytic domain. Tab1 overexpression increase the kinase activity of tak1 in mammalian cells.
  Evidence (PMID 8638164; Homo sapiens): The yeast two-hybrid system has now revealed two human proteins, termed tab1 and tab2 (for tak1 binding protein), that interact with tak1. Overproduction of tab1 enhanced activity of the plasminogen activator inhibitor 1 gene promoter, which is regulated by tgf-beta, and increased the kinase activity of tak1. Tab1 activates the kinase activity of tak1 by directly binding to its catalytic domain. Tab1 overexpression increase the kinase activity of tak1 in mammalian cells.
- TAB2 (TGF-beta-activated kinase 1 and MAP3K7-binding protein 2) up-regulates the activity of MAP3K7 by binding.
  Evidence (PMID 14670075; Homo sapiens): Our results indicate that two distinct TAK1 complexes are present in cells. One comprises TAK1 complexed with TAB1 and TAB2, and the other TAK1 complexed with TAB1 and TAB3. Both complexes are activated in response to tumour necrosis factor-alpha or interleukin-1 in human epithelial KB cells or bacterial lipopolysaccharide in RAW264.7 macrophages
  Evidence (PMID 14633987; Homo sapiens): These results suggest that TAB2 and TAB3 function redundantly as mediators of TAK1 activation in IL-1 and TNF signal transduction.
  Evidence (PMID 8638164; Homo sapiens): The yeast two-hybrid system has now revealed two human proteins, termed tab1 and tab2 (for tak1 binding protein), that interact with tak1. Overproduction of tab1 enhanced activity of the plasminogen activator inhibitor 1 gene promoter, which is regulated by tgf-beta, and increased the kinase activity of tak1. . These results define tab2 as an adaptor linking tak1 and traf6 and as a mediator of tak1 activation in the il-1 signaling pathway . taken together, these results indicate that polyubiquitination of rip1 mediates the independent recruitment of tab2 and nemo, which in turn recruits tak1 and ikk, respectively, to tnf-r1.
- TAB3 (TGF-beta-activated kinase 1 and MAP3K7-binding protein 3) up-regulates the activity of MAP3K7 by binding.
  Evidence (PMID 14670075; Homo sapiens): We have identified a new binding partner of the tgfbeta (transforming growth factor-beta)-activated protein kinase (tak1), termed tab.two distinct tak1 complexes are present in cells. One comprises tak1 complexed with tab1 and tab2, and the other tak1 complexed with tab1 and tab3 (tak1-binding protein-3). Both complexes are activated in response to tumour necrosis factor-alpha or interleukin-1.
- CYLD (Ubiquitin carboxyl-terminal hydrolase CYLD) up-regulates the activity of MAP3K7 by deubiquitination.
  Evidence (PMID 29291351; Mus musculus): Mechanistically, CYLD interacts directly with the kinase TAK1 and removes its K63-linked polyubiquitin chain, which blocks downstream activation of the JNK-p38 cascades.
- CAMK2G (Calcium/calmodulin-dependent protein kinase type II subunit gamma) up-regulates MAP3K7 by phosphorylation.
  Evidence (PMID 12482967; Homo sapiens): Camkii interacts with and phosphorylates tak1.
- FGFR3 (Fibroblast growth factor receptor 3) up-regulates the activity of MAP3K7 by phosphorylation.
  Evidence (PMID 24466111; Homo sapiens): Indeed, we found that TAK1 was tyrosine phosphorylated in HEK293 cells transiently expressing constitutively active FGFR3 (K650E), but not the kinase-dead receptor (K508M), indicating that activated FGFR3 can either directly or indirectly tyrosine phosphorylate TAK1 (XREF_FIG).
- MAP3K7 (Mitogen-activated protein kinase kinase kinase 7) up-regulates the activity of MAP3K7 by phosphorylation at Ser192 (HMTNNKGsAAWMAPE), Thr178 (LKICDFGtACDIQTH), Thr184 (GTACDIQtHMTNNKG), Thr187 (CDIQTHMtNNKGSAA).
  Evidence (PMID 10702308; Homo sapiens): A mutant of TAK1 that lacks kinase activity is not phosphorylated either following IL-1 treatment or when coexpressed with TAB1, indicating that TAK1 phosphorylation is due to autophosphorylation. Furthermore, mutation to alanine of a conserved serine residue (Ser-192) in the activation loop between kinase domains VII and VIII abolishes both phosphorylation and activation of TAK1. These results suggest that IL-1 and ectopic expression of TAB1 both activate TAK1 via autophosphorylation of Ser-192.
  Evidence (PMID 20538596; in vitro): Analyses of phosphorylation site mutants of the activation segment indicate that autophosphorylation of Ser-192 precedes TAB1 phosphorylation and is followed by sequential phosphorylation of Thr-178, Thr-187, and finally Thr-184. Finally, we present a model for the chronological order of events governing TAB1-induced TAK1 autoactivation.
- PINK1 (Serine/threonine-protein kinase PINK1, mitochondrial) up-regulates the activity of MAP3K7 by phosphorylation.
  Evidence (PMID 22643835; Homo sapiens): PINK1 also enhances the association between TRAF6 and TAK1, phosphorylates TAK1, and stimulates polyubiquitination of TAK1.
- TRIM8 (E3 ubiquitin-protein ligase TRIM8) up-regulates the activity of MAP3K7 by polyubiquitination at Lys158 (ALIHRDLkPPNLLLV).
  Evidence (PMID 22084099; K63): These results suggest that TRIM8 could mediate K63-linked polyubiquitination of TAK1 at residue K158.These results suggest that TRIM8 is involved in TNFα- and IL-1β–induced NF-κB activation by mediating K63-linked TAK1 polyubiquitination and subsequent activation.
- TRAF2 (TNF receptor-associated factor 2) up-regulates the activity of MAP3K7 by ubiquitination at Lys158 (ALIHRDLkPPNLLLV).
  Evidence (PMID 20038579; Homo sapiens, HEK-293 cell): Tumor necrosis factor receptor-associated factors 2 and 6 (traf2 and -6) act as the ubiquitin e3 ligases to mediate lys63-linked tak1 polyubiquitination at the lys158 residue in vivo and in vitro. Lys(63)-linked TAK1 polyubiquitination at the Lys(158) residue is required for TAK1-mediated IKK complex recruitment.
- TRAF3 (TNF receptor-associated factor 3) up-regulates the activity of MAP3K7 by ubiquitination.
  Evidence (PMID 26882989; Homo sapiens): Biological investigations demonstrated that TRAF3 activates TAK1 protein kinase activity via a direct binding to TAK1, then the RING finger of TRAF3 ubiquitinates TAK1, leading to TAK1 phosphorylation and activation. TRAF3 activates TAK1 through ubiquitination.
- TRAF6 (TNF receptor-associated factor 6) up-regulates the activity of MAP3K7 by ubiquitination at Lys34 (NFEEIDYkEIEVEEV).
  Evidence (PMID 18758450; Homo sapiens): Intriguingly, TGF-beta-induced TRAF6-mediated Lys 63-linked polyubiquitylation of TAK1 Lys 34 correlates with TAK1 activation. Our data show that TGF-beta specifically activates TAK1 through interaction of TbetaRI with TRAF6, whereas activation of Smad2 is not dependent on TRAF6.
- SMAD6 (SMAD family member 6) down-regulates the activity of MAP3K7 by binding.
  Evidence (PMID 11737269; Rattus norvegicus): Smad6 interacts with tak1 and tab1, and smad7 with tab1. The interaction of i-smads with tak1 and/or tab1 implies that several mechanisms exist underlying the repression of the tak1-p38 kinase pathway by i-smads.
- PPM1B (Protein phosphatase 1B) down-regulates the activity of MAP3K7 by dephosphorylation.
  Evidence (PMID 11104763; in vitro): In vitro, PP2Cbeta-1 dephosphorylated and inactivated TAK1.
- PPM1F (Protein phosphatase 1F) down-regulates the activity of MAP3K7 by dephosphorylation.
  Evidence (PMID 28906490; Homo sapiens): However, our current work shows that POPX2 can downregulate TAK1 and affect the anti-apoptotic activities of TAK1, implying that silencing POPX2 could facilitate TAK1 activation and will lead to increased cell survival. We have also demonstrated that POPX2 can directly dephosphorylate TAK1 (XREF_FIG).
- PPM1L (Protein phosphatase 1L) down-regulates the activity of MAP3K7 by dephosphorylation.
  Evidence (PMID 12556533; in vitro): Co-immunoprecipitation experiments indicated that PP2Cepsilon associates stably with TAK1 and attenuates the binding of TAK1 to MKK4 or MKK6. PP2Cepsilon dephosphorylated TAK1 in vitro.
- PPP2CA (Serine/threonine-protein phosphatase 2A catalytic subunit alpha isoform) down-regulates MAP3K7 by dephosphorylation at Thr187 (CDIQTHMtNNKGSAA).
  Evidence (PMID 17079228; Homo sapiens): Our results demonstrate that pp6 specifically down-regulates tak1 through dephosphorylation of thr-187 in the activation loop, which is likely important for suppressing inflammatory responses via tak1 signaling pathways.
- PPP6C (Serine/threonine-protein phosphatase 6 catalytic subunit) down-regulates MAP3K7 by dephosphorylation at Thr187 (CDIQTHMtNNKGSAA).
  Evidence (PMID 17079228; Homo sapiens): Our results demonstrate that pp6 specifically down-regulates tak1 through dephosphorylation of thr-187 in the activation loop, which is likely important for suppressing inflammatory responses via tak1 signaling pathways.
- PPP6C (Serine/threonine-protein phosphatase 6 catalytic subunit) down-regulates the activity of MAP3K7 by dephosphorylation at Thr187 (CDIQTHMtNNKGSAA).
  Evidence (PMID 17079228; Homo sapiens): Protein phosphatase 6 down-regulates TAK1 kinase activation in the IL-1 signaling pathway From proteomic analysis of TAK1-binding proteins, we identified protein phosphatase 6 (PP6), a type-2A phosphatase, and demonstrated that PP6 associated with and inactivated TAK1 by dephosphorylation of Thr-187.
- PTPN6 (Tyrosine-protein phosphatase non-receptor type 6) down-regulates the activity of MAP3K7 by dephosphorylation.
  Evidence (PMID 31130074; Homo sapiens): Mechanistically, the association of EHEC Tir with SHP-1 facilitated the recruitment of SHP-1 to TAK1 and inhibited TAK1 phosphorylation, which then negatively regulated K63-linked polyubiquitination of TAK1 and downstream signal transduction. SHP-1 inhibits TAK1 activity to down-regulate signal transduction and subsequent cytokine production.Innate immune responses are achieved by the activation of several pathogen-recognition receptors (PRPs), including TLRs, retinoic acid inducible gene I (RIG-I)-like receptors (RLRs) and nucleotide-binding oligomerization domain (NOD)-like receptors (NLRs).
- hsa-miR-143-3p (microRNA) represses the expression of MAP3K7 by post transcriptional regulation.
  Evidence (PMID 26391398; Mus musculus, RAW-264.7 cell): To establish that Map3k7 is a true target of miR-143, we used classical luciferase assays on the 3'-UTR. Consistent with previous findings, Ac 2 PIM mimetics, or co-treatment of Ac 2 PIM with MDP or transfection with miR-143 (in the case of Map3k7) significantly reduced luciferase activity on the 3'-UTR of Map3k7 WT
- CDON (Cell adhesion molecule-related/down-regulated by oncogenes) acts, with unknown effect, on MAP3K7 by binding; acting in CDON/SPAG9.
  Evidence (PMID 22337877; Mus musculus): Cdo and jlp interacted with ask1 or tak1 in 293t cells and c2c12 myoblasts
- CDON/SPAG9 (complex: SPAG9, CDON) acts, with unknown effect, on MAP3K7 by binding.
  Evidence (PMID 22337877; Mus musculus, C2C12 cell, myoblast, HEK-293T cell): Cdo and jlp interacted with ask1 or tak1 in 293t cells and c2c12 myoblasts
- SPAG9 (C-Jun-amino-terminal kinase-interacting protein 4) acts, with unknown effect, on MAP3K7 by binding; acting in CDON/SPAG9.
  Evidence (PMID 22337877; Mus musculus, C2C12 cell, myoblast, HEK-293T cell): Cdo and jlp interacted with ask1 or tak1 in 293t cells and c2c12 myoblasts